L-methionine biosynthesis via de novo pathway in Escherichia coli O157:H7 (strain EC4115 / EHEC)

Class: Amino-acid biosynthesis

Sub-pathway: L-methionine from L-homocysteine (MetE route)
Step 1 of 1: 5-methyltetrahydropteroyltriglutamate--homocysteine methyltransferase, gene metE (ECH74115_5270), UniProt B5YY78, EC 2.1.1.14
  5-methyltetrahydropteroyltri-L-glutamate + L-homocysteine = tetrahydropteroyltri-L-glutamate + L-methionine [RHEA:21196]
  Cofactors: Zn(2+)
  Function: Catalyzes the transfer of a methyl group from 5-methyltetrahydrofolate to homocysteine resulting in methionine formation.
  Evidence for the pathway: by sequence model

Sub-pathway: O-succinyl-L-homoserine from L-homoserine
Step 1 of 1: Homoserine O-succinyltransferase, gene metAS (ECH74115_5483), UniProt B5Z0A5, EC 2.3.1.46
  L-homoserine + succinyl-CoA = O-succinyl-L-homoserine + CoA [RHEA:22008]
  Location: Cytoplasm
  Evidence for the pathway: by sequence model
